chrnd (ZFIN:ZDB-GENE-030131-6665)
Organism: Danio rerio
Type: Gene Ontology causal activity model

Annotated activities:
- chrnd has acetylcholine-gated monoatomic cation-selective channel activity [mutant phenotype: PMID 19270440]
- chrnd acts causally upstream of or within myofibril assembly [mutant phenotype: PMID 16245342]
Other statements:
- chrnd (located in plasma membrane) [direct assay: PMID 15201319]
- chrnd (part of acetylcholine-gated channel complex) [sequence similarity: PMID 15201319]